Caffeine
Danio rerio, Comparative Toxicogenomics Database, MeSH D002110

Caffeine results in decreased expression of mRNA:
- ache, aldh6a1, and1, and2, angptl4, atp2a1l, cavin4a, cdnf, ckma, cryba2a, cryba4, crybb1, crybb1l1, crybb1l2, crygmx, dct, epyc, eya2, gch2, igfn1.1, islr2, lim2.3, lim2.4, lin7b, lrrn1, mipb, msrb3, mybpc3, mylpfb, npsn, otpa, pfkma, pgm1, phex, ryr3, tmem229b, uqcrc1, xdh (PMID 23774253)
- bcl2a (PMID 22886764)
- gstp1.2 (PMID 22982570)
- nfe2l2a (PMID 34590332)

Caffeine results in increased expression of mRNA:
- cdx4, efemp2a, epd, fgf17, he1.3, mllt3 (PMID 23774253)
- baxa, ccng1, hsp70l (PMID 22886764)
- hsp70.3, mmp13a.1 (PMID 22982570)
- hspb11 (PMID 22205996)

Caffeine results in decreased activity of protein:
- ache (PMID 22898132)

Caffeine affects the expression of mRNA:
- msmo1 (PMID 23774253)

Interactions in context:
- [Teratogens results in increased abundance of Caffeine] which results in increased expression of CASP3 protein (PMID 37531284)
- [Caffeine co-treated with carbendazim co-treated with 2-hydroxyatrazine co-treated with Diuron co-treated with Malathion co-treated with Estradiol Congeners co-treated with bisphenol A co-treated with fipronil co-treated with Triclosan] results in decreased expression of CAT mRNA (PMID 29960196)
- [Caffeine co-treated with imidacloprid co-treated with 2-hydroxyatrazine co-treated with hexazinone co-treated with tebuthiuron co-treated with Atrazine co-treated with Diuron co-treated with Estriol co-treated with bisphenol A] results in increased expression of CAT mRNA (PMID 29960196)
- [Caffeine co-treated with imidacloprid co-treated with 2-hydroxyatrazine co-treated with tebuthiuron co-treated with Diuron co-treated with bisphenol A] results in decreased expression of CAT mRNA (PMID 29960196)
- [Caffeine co-treated with carbendazim co-treated with 2-hydroxyatrazine co-treated with Diuron co-treated with Malathion co-treated with Estradiol Congeners co-treated with bisphenol A co-treated with fipronil co-treated with Triclosan] results in increased expression of CYP19A1B mRNA (PMID 29960196)
- [Caffeine co-treated with imidacloprid co-treated with 2-hydroxyatrazine co-treated with hexazinone co-treated with tebuthiuron co-treated with Atrazine co-treated with Diuron co-treated with Estriol co-treated with bisphenol A] results in increased expression of CYP19A1B mRNA (PMID 29960196)
- [Caffeine co-treated with imidacloprid co-treated with 2-hydroxyatrazine co-treated with tebuthiuron co-treated with Diuron co-treated with bisphenol A] results in increased expression of CYP19A1B mRNA (PMID 29960196)
- [Caffeine co-treated with carbendazim co-treated with 2-hydroxyatrazine co-treated with Diuron co-treated with Malathion co-treated with Estradiol Congeners co-treated with bisphenol A co-treated with fipronil co-treated with Triclosan] results in increased expression of CYP1A mRNA (PMID 29960196)
- [Caffeine co-treated with imidacloprid co-treated with 2-hydroxyatrazine co-treated with hexazinone co-treated with tebuthiuron co-treated with Atrazine co-treated with Diuron co-treated with Estriol co-treated with bisphenol A] results in increased expression of CYP1A mRNA (PMID 29960196)
- [Caffeine co-treated with imidacloprid co-treated with 2-hydroxyatrazine co-treated with tebuthiuron co-treated with Diuron co-treated with bisphenol A] results in increased expression of CYP1A mRNA (PMID 29960196)
- SLCO1D1 protein binds to and results in increased transport of Caffeine (PMID 25088042)

Effects on cell and tissue processes:
- [Teratogens results in increased abundance of Caffeine] which results in decreased cell population proliferation, in Embryo, Nonmammalian, Neural Crest (PMID 37531284)
- Caffeine results in increased chemosensory behavior (PMID 29499247)
- Caffeine affects hatching, in Embryo, Nonmammalian (PMID 22886764)
- Caffeine results in increased heart contraction, in Embryo, Nonmammalian (PMID 22886764)
- Caffeine inhibits the reaction [2-aminoethoxydiphenyl borate affects myofibril assembly], in Embryo, Nonmammalian (PMID 25186829)
- [Teratogens results in increased abundance of Caffeine] which results in decreased neural crest cell migration, in Embryo, Nonmammalian, Neural Crest (PMID 37531284)
- Caffeine inhibits the reaction [lipopolysaccharide, Escherichia coli O111 B4 results in increased nitric oxide biosynthetic process], in Torso (PMID 26852703)
- [Teratogens results in increased abundance of Caffeine] which results in increased positive regulation of apoptotic process, in Embryo, Nonmammalian, Neural Crest (PMID 37531284)
- [Teratogens results in increased abundance of Caffeine] which results in increased positive regulation of cysteine-type endopeptidase activity involved in apoptotic process, in Embryo, Nonmammalian, Neural Crest (PMID 37531284)
- Caffeine results in increased positive regulation of locomotion involved in locomotory behavior (PMID 29499247)
- Caffeine affects somite development, in Embryo, Nonmammalian (PMID 25186829)
